Text mining of the figure suggests these Homo sapiens genes: TLR4, MYD88, TLR1, TLR2, TLR6, TRAF6, IRF5, TLR5, TLR8, TLR9, TLR7, IRF7, IRF3, TLR3, TRAF3

Caption: TLR2, TLR1, TLR4, TLR5, and TLR6 are expressed on the outer cell membrane; they recognize both extracellular pathogen-associated molecular patterns (PAMPs) and damage-associated molecular patterns (DAMPs). TLR3, TLR7, TLR8, and TLR9 are located in endosomal compartments where they bind to nucleic acids. All TLRs use the myeloid differentiation primary response protein 88 (MyD88) pathway, except TLR3, whose signaling depends on the IFN-α (TRIF) pathway that contains the TIR domain-containing adapter. TLR activates the MyD88-dependent canonical pathway that, through recruitment of TNF receptor-associated factors (TRAF) 6, leads to the activation of the transcription factor NF-KB, mitogen-activated protein kinase (MAPK), and activator protein-1 (AP-1), with the consequent induction of the production of proinflammatory cytokines. Intracellular TLRs are primarily involved in the type I interferon response. TLR7, TLR8, and TLR9 activate interferon regulatory factor 7 (IRF7) through the recruitment of TRAF6. TLR3 and TLR4 use the TRIF-dependent pathway. TRAF3 is activated and consequently activates IRF3, resulting in the induction of type I interferon (IFN) production. Created with BioRender.com (accessed on 24 February 2022).
Paper: TLR/WNT: A Novel Relationship in Immunomodulation of Lung Cancer. Aina Martín-Medina, et al. Int J Mol Sci. 2022 Jun;23(12):6539. PMC9224119, F1
Pathway figure: TLR/WNT: A Novel Relationship in Immunomodulation of Lung Cancer
